Automatic matches of the figure's words to Homo sapiens gene names (unchecked): MVK, MVP, KLHL27, IL1A

Caption: Differentially expressed artemisinin and other terpenoid biosynthetic pathway genes of A. annua during abiotic stresses. Expression patterns of artemisinin and other terpenoid biosynthetic pathway genes were represented based on average log2fold change values for the genes showing differential expression (calculated from transcripts with log2fold change >+1 or <−1). Upward arrows indicate up-regulation, downward arrows indicate down regulation and stars indicate neutral regulation or genes not identified. Graph represents validation of the expression pattern of five differentially expressed genes by RT-qPCR (data was analyzed by three independent repeats and standard deviations were shown with error bars). Color coding: blue for cold, green for salt, red for drought and purple for water-logging stress. Heat maps demonstrate the log2fold change values of all differentially expressed transcripts corresponding to a particular gene. Abbreviations used: CD,cold; SA,salinity; SD,drought; SW, water-logging; HMG-CoA, Hydroxymethylglutaryl-coenzyme A; MVA, mevalonic acid; MVP, 5-phosphomevalonate; MVPP, 5-diphosphomevalonate; DMAPP, dimethylallyl diphosphate; IPP, isopentenyl diphosphate; FPP, farnesyl diphosphate; AACT, acetoacetyl-coenzyme A thiolase; HMGS, 3-hydroxy-3-methyl-glutaryl coenzyme A synthase; HMGR, 3-hydroxy-3-methyl-glutaryl coenzyme A reductase; MVK, mevalonate kinase; PMK, phosphomevalonate kinase; PMD, diphosphomevalonate decarboxylase; IDI, isopentenyl diphosphate isomerase; FPPS, farnesyl diphosphate synthase; G3P, glyceraldehyde-3-phosphate; DXP, 1-deoxy-d-xylulose-5-phosphate; MEP, 2-C-methyl-d-erythritol-4-phosphate; CDP-ME, 4-(cytidine 5′-diphospho)-2-C-methyl-d-erythritol; CDP-MEP, 2-phospho-4-(cytidine 5′-dipospho)-2-C-methyl-d-erythritol; ME-cPP, 2-C-methyl-d-erythritol-2,4-cyclodiposphate; HBMPP, hydroxymethylbutenyl-4-diphosphate; DXS, 1-deoxy-d-xylulose-5-phosphate synthase; DXR, 1-deoxy-dxylulose-5-phosphate reductoisomerase; MCT, 2-C-methyl-d-erythritol-4-(cytidyl-5-diphosphate) transferase; CMK, 4-cytidine 5′-diphospho-2-C-methyl-d-erythritol kinase; MCS, 2-C-methyl-d-erythritol-2,4-cyclodiphosphate synthase; HDS, hydroxy-2-methyl-2-(E)-butenyl 4-diphosphate synthase; HDR, hydroxy-2-methyl-2-(E)-butenyl 4-diphosphate reductase, ADS, amorpha-4,11-diene synthase; ALDH1, aldehyde dehydrogenase 1; CYP71AV1, amorphadiene-12-hydroxylase; DBR2, artemisinic aldehyde reductase.
Paper: Transcriptome changes induced by abiotic stresses in Artemisia annua. Divya Vashisth, et al. Sci Rep. 2018;8:3423. PMC5821844, Figure 7
Pathway figure: Differentially expressed artemisinin and other terpenoid biosynthetic pathway genes of A
